Organism: Thermodesulfovibrio yellowstonii (strain ATCC 51303 / DSM 11347 / YP87)

Sub-pathway: isopentenyl diphosphate from 1-deoxy-D-xylulose 5-phosphate
Step 1 of 6: 1-deoxy-D-xylulose 5-phosphate reductoisomerase, gene dxr (THEYE_A0226), UniProt B5YI09, EC 1.1.1.267
  1-deoxy-D-xylulose 5-phosphate + NADPH + H(+) => 2-C-methyl-D-erythritol 4-phosphate + NADP(+) [RHEA:13717]
  Cofactors: Mg(2+), Mn(2+)
  Evidence for the pathway: by sequence model
Step 3 of 6: 4-diphosphocytidyl-2-C-methyl-D-erythritol kinase, gene ispE (THEYE_A1457), UniProt B5YG57, EC 2.7.1.148
  4-CDP-2-C-methyl-D-erythritol + ATP = 4-CDP-2-C-methyl-D-erythritol 2-phosphate + ADP + H(+) [RHEA:18437]
  Function: Catalyzes the phosphorylation of the position 2 hydroxy group of 4-diphosphocytidyl-2C-methyl-D-erythritol.
  Evidence for the pathway: by sequence model
Step 5 of 6: 4-hydroxy-3-methylbut-2-en-1-yl diphosphate synthase (flavodoxin), gene ispG (THEYE_A0366), UniProt B5YIQ4, EC 1.17.7.3
  (2E)-4-hydroxy-3-methylbut-2-enyl diphosphate + oxidized [flavodoxin] + H2O + 2 H(+) = 2-C-methyl-D-erythritol 2,4-cyclic diphosphate + reduced [flavodoxin] [RHEA:43604]
  Cofactors: [4Fe-4S] cluster
  Evidence for the pathway: by sequence model

Pathway: isopentenyl diphosphate biosynthesis via DXP pathway (isoprenoid biosynthesis) in Thermodesulfovibrio yellowstonii (strain ATCC 51303 / DSM 11347 / YP87).
